Caption: Schematic diagram showing the initial steps of the two main pathways of biotransformation of spironolactone in the human liver (A) and the simplified metabolic pathway proposed for modeling purposes (B). Only the compounds included in the PBPK model were added to panel B. Panel A is adapted from Varin et al., 1992 [26]. CES1: carboxylesterases1; PON3: Paroxonase3
Paper: Model-Informed Dose Optimization of Spironolactone in Neonates and Infants. Amira Soliman, et al. Pharmaceuticals (Basel). 2025 Mar;18(3). PMC11944562, F2
Pathway figure: Schematic diagram showing the initial steps of the two main pathways of biotransformation of spironolactone in the human liver (A) and the simplified metabolic pathway proposed for modeling purposes (B)
